Organisms with evidence: Escherichia coli str. K-12 substr. MG1655
Source: MetaCyc

Reaction steps:
1. MoO2-molybdopterin cofactor + molybdopterin + H+ => bis(molybdenum cofactor) + H2O (EC 2.10.1.M1)
   enzyme: bis(molybdenum cofactor) synthase [Escherichia coli], encoded by mobA (b3857); located in cytosol
2. bis(molybdenum cofactor) + 2 GTP + 2 H+ => bis(guanylyl molybdopterin) cofactor + 2 diphosphate (EC 2.7.7.77)
   enzyme: bis(molybdenum cofactor) guanylyltransferase [Escherichia coli], encoded by mobA (b3857); cofactors: Mg2+; located in cytosol

Genes (1): mobA

The pathway described above is: bis(guanylyl molybdenum cofactor) biosynthesis

Identifier: PWY-7639
Synonyms: bisMGD biosynthesis; bis-MPT guanine dinucleotide cofactor biosynthesis
Pathway class: Molybdenum-Containing Cofactor Biosynthesis
Linked pathways: MoO2(OH)-molybdopterin cofactor -> molybdenum cofactor biosynthesis; molybdopterin -> molybdopterin biosynthesis
Expected taxonomic range: Bacteria
